ModelSEED model template for mycobacteria. Each reaction is followed by the functional roles that bring it into a model.

NAD + Homoisocitrate <=> NADH + CO2 + 2-Oxoadipate (rxn01419; conditional)
  requires: isocitrate---homoisocitrate dehydrogenase (EC 1.1.1.286) OR homoisocitrate dehydrogenase (EC 1.1.1.87)
H2O + N-acetyl-LL-2,6-diaminopimelate <=> Acetate + LL-2,6-Diaminopimelate (rxn01972; conditional)
  requires: N-acetyl-L,L-diaminopimelate deacetylase (EC 3.5.1.47)
LL-2,6-Diaminopimelate <=> meso-2,6-Diaminopimelate (rxn01974; conditional)
  requires: Diaminopimelate epimerase alternative form predicted for S.aureus (EC 5.1.1.7) OR Diaminopimelate epimerase (EC 5.1.1.7)
H+ + meso-2,6-Diaminopimelate => CO2 + L-Lysine (rxn00313; conditional)
  requires: Diaminopimelate decarboxylase (EC 4.1.1.20)
L-Lysine <=> (2R,3R)-3-methylornithine (rxn19159; gapfilling)
H2O + N-Succinyl-L-2,6-diaminopimelate <=> Succinate + LL-2,6-Diaminopimelate (rxn01973; conditional)
  requires: N-succinyl-L,L-diaminopimelate desuccinylase (EC 3.5.1.18)
PPi + alpha-Aminoadipoyl-C6-AMP => ATP + H+ + L-2-Aminoadipate (rxn02224; conditional)
  requires: L-aminoadipate-semialdehyde dehydrogenase small subunit (EC 1.2.1.31) OR L-aminoadipate-semialdehyde dehydrogenase large subunit (EC 1.2.1.31) OR L-aminoadipate-semialdehyde dehydrogenase (EC 1.2.1.31)
ATP + L-2-Aminoadipate + alpha-Aminoadipate carrier protein LysW <=> ADP + Phosphate + H+ + LysW-gamma-L-alpha-aminoadipate (rxn16617; gapfilling)
ATP + LysW-gamma-L-alpha-aminoadipate <=> ADP + LysW-gamma-L-alpha-aminoadipyl 6-phosphate (rxn16618; gapfilling)
NADPH + H+ + LysW-gamma-L-alpha-aminoadipyl 6-phosphate => NADP + Phosphate + LysW-gamma-L-alpha-aminoadipate 6-semialdehyde (rxn16619; gapfilling)
L-Glutamate + LysW-gamma-L-alpha-aminoadipate 6-semialdehyde <=> 2-Oxoglutarate + LysW-gamma-L-lysine (rxn16620; gapfilling)
2-Oxoglutarate + N-acetyl-LL-2,6-diaminopimelate <=> L-Glutamate + L-2-Acetamido-6-oxopimelate (rxn03086; conditional)
  requires: N-acetyl-L,L-diaminopimelate aminotransferase (EC 2.6.1.-)
2-Oxoglutarate + N-Succinyl-L-2,6-diaminopimelate <=> L-Glutamate + N-Succinyl-L-2-amino-6-oxopimelate (rxn03087; conditional)
  requires: N-succinyl-L,L-diaminopimelate aminotransferase alternative (EC 2.6.1.17) OR N-succinyl-L,L-diaminopimelate aminotransferase (EC 2.6.1.17) OR N-succinyldiaminopimelate aminotransferase (EC 2.6.1.17) OR succinyldiaminopimelate transaminase (EC 2.6.1.17)
Homocitrate <=> H2O + cis-Homoaconitate (rxn02466; conditional)
  requires: Homoaconitase small subunit (EC 4.2.1.36) OR Homoaconitase (EC 4.2.1.36) OR Homoaconitase large subunit (EC 4.2.1.36)
Homoisocitrate <=> H2O + cis-Homoaconitate (rxn03034; conditional)
  requires: Homoaconitase small subunit (EC 4.2.1.36) OR Homoaconitase (EC 4.2.1.36) OR Homoaconitase large subunit (EC 4.2.1.36)
(2R,3R)-3-methylglutamyl-5-semialdehyde-N6-lysine => H2O + H+ + Pyrrolysine (rxn23371; gapfilling)
H2O + NADP + meso-2,6-Diaminopimelate <=> NADPH + NH3 + H+ + L-2-Amino-6-oxopimelate (rxn01991; conditional)
  requires: Meso-diaminopimelate D-dehydrogenase (EC 1.4.1.16)
ATP + meso-2,6-Diaminopimelate + UDP-N-acetylmuramoyl-L-alanyl-D-glutamate => ADP + Phosphate + H+ + UDP-N-acetylmuramoyl-L-alanyl-D-gamma-glutamyl-meso-2-6-diaminopimelate (rxn02011; conditional)
  requires: UDP-N-acetylmuramoylalanyl-D-glutamate--2,6-diaminopimelate ligase (EC 6.3.2.13)
ATP + Ala-Ala + UDP-N-acetylmuramoyl-L-alanyl-D-gamma-glutamyl-meso-2-6-diaminopimelate => ADP + Phosphate + H+ + UDP-N-acetylmuramoyl-L-alanyl-D-glutamyl-6-carboxy-L-lysyl-D-alanyl- D-alanine (rxn03164; conditional)
  requires: UDP-N-acetylmuramoylalanyl-D-glutamyl-2,6-diaminopimelate--D-alanyl-D-alanine ligase (EC 6.3.2.10)
ATP + Ala-Ala + UDP-N-acetylmuramoyl-L-alanyl-D-gamma-glutamyl-meso-2-6-diaminopimelate <=> ADP + Phosphate + H+ + UDP-N-acetylmuramoyl-L-alanyl-D-glutamyl-6-carboxy-L-lysyl-D-alanyl- D-alanine (rxn03164; gapfilling)
NADPH + H+ + Aminoadip.-S <=> NADP + Allysine + Holo-Lys2 (rxn06675; conditional)
  requires: L-aminoadipate-semialdehyde dehydrogenase small subunit (EC 1.2.1.31) OR L-aminoadipate-semialdehyde dehydrogenase large subunit (EC 1.2.1.31) OR L-aminoadipate-semialdehyde dehydrogenase (EC 1.2.1.31)
alpha-Aminoadipoyl-C6-AMP + Holo-Lys2 => AMP + H+ + Aminoadip.-S (rxn06802; conditional)
  requires: L-aminoadipate-semialdehyde dehydrogenase small subunit (EC 1.2.1.31) OR L-aminoadipate-semialdehyde dehydrogenase large subunit (EC 1.2.1.31) OR L-aminoadipate-semialdehyde dehydrogenase (EC 1.2.1.31)
H2O + LysW-gamma-L-lysine => L-Lysine + alpha-Aminoadipate carrier protein LysW (rxn16621; gapfilling)

Name of this pathway: Lysine biosynthesis